A human disease entry

Genes
  (LATHOS) SC5D (sterol-C5-desaturase)

Pathways
  Steroid biosynthesis (hsa00100)

Networks
  Cholesterol biosynthesis (nt06034)

The disease described above: Lathosterolosis
KEGG disease H01281
Category: Inherited metabolic disorder

Lathosterolosis is an inborn error of cholesterol biosynthesis caused by mutations in SC5D gene encoding lathosterol 5-desaturase. It is characterized by a complex phenotype, including multiple congenital anomalies, mental retardation, and liver disease.

Classification
  Human diseases in ICD-11 classification > 05 Endocrine, nutritional or metabolic diseases > Metabolic disorders > Inborn errors of metabolism > 5C52  Inborn errors of lipid metabolism
  Pathway-based classification of diseases > Lipid/glycolipid metabolism > nt06034  Cholesterol biosynthesis

Cross-references
  ICD-11: 5C52.10
  MeSH: C537880
  OMIM: 607330

References
  Krakowiak PA et al. Lathosterolosis: an inborn error of human and murine cholesterol synthesis due to lathosterol 5-desaturase deficiency. Hum Mol Genet 12:1631-41 (2003) doi:10.1093/hmg/ddg172
  Brunetti-Pierri N et al. Lathosterolosis, a novel multiple-malformation/mental retardation syndrome due to deficiency of 3beta-hydroxysteroid-delta5-desaturase. Am J Hum Genet 71:952-8 (2002) PMID:12189593 [LATHOS]
